MAK16 (SGD:S000000023)
Organism: Saccharomyces cerevisiae S288C
Type: Gene Ontology causal activity model

Annotated activities:
- MAK16 acts in maturation of LSU-rRNA from tricistronic rRNA transcript (SSU-rRNA, 5.8S rRNA, LSU-rRNA) [mutant phenotype: PMID 16710831]
- MAK16 acts in maturation of 5.8S rRNA from tricistronic rRNA transcript (SSU-rRNA, 5.8S rRNA, LSU-rRNA) [mutant phenotype: PMID 16710831]
- MAK16 acts in ribosomal large subunit biogenesis [mutant phenotype: PMID 7739558]
- MAK16 has no recorded molecular function [no data found: GO_REF:0000015]
Other statements:
- MAK16 (located in nucleolus) [direct assay: PMID 10838225]
- MAK16 (part of preribosome, large subunit precursor) [direct assay: PMID 11583614]